Possible Mus musculus genes, matched automatically to the figure's text: Tgfb1, Tbr1, Apk

Caption: TGFβ1/Smad signaling pathway in fibroblast. TGFβ transforming growth factor beta, MAPK mitogen-activated protein kinase, PI3K/AKT phosphoinositide 3 kinase/protein kinase B, ERK extracellular signal-regulated protein kinase, JNK c-Jun N-terminal kinase
Paper: Strategies to prevent hypertrophic scar formation: a review of therapeutic interventions based on molecular evidence. Eri Shirakami, et al. Burns Trauma. 2020;8:tkz003. PMC7175766, F3
Pathway figure: TGFB1/Smad signaling pathway in fibroblast
